Caption: Arsenic affects NRF2 signaling pathway. The transcription factor nuclear factor erythroid-derived factor 2–related factor 2 (NRF2) has classically been associated with a cancer preventive function through the induction of cytoprotective proteins that inactivate reactive carcinogenic species and their intermediates. Arsenic can stimulate the activity of the NFR2 pathway mainly through generation of ROS. These events can protect the cell during acute/short-term exposure to low doses of arsenic. However, chronic arsenic-mediated activation of the NRF2 pathway may result in detrimental cellular effects associated with arsenic-induced pathogenesis.
Paper: Molecular features in arsenic-induced lung tumors. Roland Hubaux, et al. Mol Cancer. 2013;12:20-20. PMC3626870, F5
Pathway figure: Arsenic affects NRF2 signaling pathway
